SLC2A13 (Homo sapiens): relations recorded in Recon X
The pairs below are inferred automatically from reactions and complexes. Any citations are for those, not for the pair itself.

SLC2A13 catalyses a step that follows the step catalysed by CDIPT [PMID 2425833, 11500374, 12750891]; IMPA1 [PMID 1377913, 2906139, 9322233, 11500374, 12750891]; IMPA2 [PMID 1377913, 2906139, 9322233, 11500374, 12750891]; PLD2 [PMID 3135804, 11500374, 12750891]; SLC5A11 [PMID 1372904, 7537337, 7789985, 11500374, 12039040, 12133831 and 3 more]; SLC5A3 [PMID 1372904, 7537337, 7789985, 11500374, 12039040, 12133831 and 3 more].
SLC2A13 catalyses a step that precedes the step catalysed by CDIPT [PMID 2425833, 8110188, 9407135, 11500374, 12750891]; FASN [PMID 1313850, 1992775, 3085711, 7822436, 8240303, 10785372 and 2 more]; MIOX [PMID 11500374, 12750891, 15504367, 18364358]; PLD2 [PMID 3135804, 11500374, 12750891]; SLC5A11 [PMID 1372904, 7537337, 7789985, 11500374, 12039040, 12133831 and 3 more]; SLC5A3 [PMID 1372904, 7537337, 7789985, 11500374, 12039040, 12133831 and 3 more].
SLC2A13 controls transport of the chemical myo-inositol [PMID 11500374, 12750891].